4-Carboxy-2-oxo-4-pentanoate (cpd03482) in ModelSEED biochemistry

formula C6H4O5, charge -2, mass 156.0

Formed in:
- Parapyruvate <=> H2O + 4-Carboxy-2-oxo-4-pentanoate (rxn03054, EC 4.2.1.-)
- H2O + 4-Carboxy-2-hydroxymuconate semialdehyde <=> Formate + H+ + 4-Carboxy-2-oxo-4-pentanoate (rxn03096, EC 3.7.1.-)